L-methionine biosynthesis via de novo pathway in Halobacterium salinarum (strain ATCC 700922 / JCM 11081 / NRC-1) (Halobacterium halobium)

Class: Amino-acid biosynthesis

Sub-pathway: O-acetyl-L-homoserine from L-homoserine
Step 1 of 1: Homoserine O-acetyltransferase, gene metXA (VNG_2420G), UniProt P57715, EC 2.3.1.31
  L-homoserine + acetyl-CoA = O-acetyl-L-homoserine + CoA [RHEA:13701]
  Location: Cytoplasm
  Function: Transfers an acetyl group from acetyl-CoA to L-homoserine, forming acetyl-L-homoserine.
  Evidence for the pathway: by sequence model
